WARS2 (Homo sapiens): relations recorded in KEGG
These relations were computed from reaction records, so a cited paper may support only one of the underlying steps.

WARS2 catalyses a step that precedes the step catalysed by ACSL4; ACSM5; ACSS2; ADK; ADPGK; ASNS; ASS1; CARNS1; DCK; FBP1; GMPS; HLCS; LIPT1; NADSYN1; NME1; NME1-NME2; NME2; NME3; NME4; NME5; NME6; NME7; NT5C; PAPSS2; PKLR.
WARS2 catalyses a step that precedes the step catalysed by PKM; PPCS; SEPHS1; SLC27A5.